Organism: Saccharomyces cerevisiae (strain AWRI1631) (Baker's yeast)

Member: tRNA (guanine-N(7)-)-methyltransferase non-catalytic subunit TRM82, gene TRM82, UniProt B5VG60
  Location: Nucleus
  Function: Required for the formation of N(7)-methylguanine at position 46 (m7G46) in tRNA, a modification required to maintain stability of tRNAs; its absence resulting in tRNA decay. In the complex, it is required to stabilize and induce conformational changes of the catalytic subunit.
  Evidence for the pathway: by sequence model

Pathway: N(7)-methylguanine-tRNA biosynthesis (trna modification) in Saccharomyces cerevisiae (strain AWRI1631) (Baker's yeast).
